Organism: Afipia carboxidovorans (strain ATCC 49405 / DSM 1227 / KCTC 32145 / OM5) (Oligotropha carboxidovorans)

Member: Glycerol-3-phosphate dehydrogenase [NAD(P)+], gene gpsA (OCAR_4328), UniProt B6JAF0, EC 1.1.1.94
  dihydroxyacetone phosphate + NADH + H(+) => sn-glycerol 3-phosphate + NAD(+) [RHEA:11092]
  dihydroxyacetone phosphate + NADPH + H(+) => sn-glycerol 3-phosphate + NADP(+) [RHEA:11096]
  Location: Cytoplasm
  Evidence for the pathway: by sequence model

Pathway: glycerophospholipid metabolism (membrane lipid metabolism) in Afipia carboxidovorans (strain ATCC 49405 / DSM 1227 / KCTC 32145 / OM5) (Oligotropha carboxidovorans).
